Caption: Model of cellular and subcellular auxin homeostasis and signaling in Arabidopsis. IAA biosynthesis (indicated by dark blue arrows) could be mediated by l-tryptophan (l-Trp)-dependent or independent biosynthetic pathways []. Tryptophan as a substrate for the synthesis of IAA is synthesized in stroma of chloroplast []. There are already four described biosynthetic pathways named according to their first intermediates (in dark blue rectangles []). In Arabidopsis, IAA biosynthesis is running predominantly via the indole-3-pyruvic acid (IPyA) pathway including: cytoplasmic TRYPTOPHAN AMIDOTRANSFERASE OF ARABIDOPSIS (TAA1), TAA-Related (TAR1) localized on plasma membrane (PM), and YUCCA4 attached to the ER membrane [,]. Free IAA levels can be modulated via conjugation and/or oxidation, rarely via methylation (metabolic pathways are represented by yellow arrows [,]. Four main families of active auxin transporters are described: PM localized AUXIN1/LIKE-AUX1 (AUX1/LAX) auxin influx facilitators, and perhaps also into the ER []; PINs efflux carriers [,]; ATP-binding cassette type B (ABCB) proteins [] involved in the influx or efflux of auxin [,]; and finally PIN-like (PILS) together with short PIN-FORMED proteins (PINs) (PIN5, 6, and 8) with confirmed localization at ER []. WALLS ARE THIN 1 (WAT1) is a recently described tonoplast-localized auxin transporter []. Similarly, NPF6.3 (NRT1.1) can control auxin influx (transport is marked by white arrows [,]. Nuclear TRANSPORT INHIBITOR RESPONSE1/AUXIN SIGNALING F-BOX proteins (TIR1/AFBs) are considered as proven auxin receptors. However, the strong proof that putative AUXIN BINDING PROTEIN 1 (ABP1) and S-PHASE KINASE-ASSOCIATED PROTEIN 2A (SKP2A) receptors directly mediate auxin signaling still remains contentious (signaling is highlighted by red arrows [,]). Light blue arrows indicate protein trafficking. Solid arrows indicate known and well-described pathways, dashed arrows indicate not well-defined pathways. Abbreviations and structures of all IAA metabolites (precursors, catabolites, and conjugates) are listed in a.
Paper: Auxins and Cytokinins—The Role of Subcellular Organization on Homeostasis. Vladimír Skalický, et al. Int J Mol Sci. 2018 Oct;19(10):3115. PMC6213326, Figure 2
Pathway figure: Model of cellular and subcellular auxin homeostasis and signaling in Arabidopsis
